Cinepazide maleate (JAN)
KEGG drug D01944

Properties
- Formula: C22H31N3O5. C4H4O4
- Exact mass: 533.2373
- Mol weight: 533.57

Efficacy
- Vasodilator

Classification
- Anatomical Therapeutic Chemical (ATC) classification > C CARDIOVASCULAR SYSTEM > C04 PERIPHERAL VASODILATORS > C04A PERIPHERAL VASODILATORS > C04AX Other peripheral vasodilators > C04AX27 Cinepazide

Comment
- ATC code: C04AX27

Cross-references
- CAS: 26328-04-1
- PubChem: 7849006
- LigandBox: D01944
- J-GLOBAL: J358.610C
